EC 1.14.15.39: epi-isozizaene 5-monooxygenase (BRENDA)
Reaction: + 2 reduced [2Fe-2S] ferredoxin + 2 H+ + = + 2 oxidized [2Fe-2S] ferredoxin +
Synonyms: albaflavenone synthase, CYP170A1, EC 1.14.13.106
KEGG pathways: Biosynthesis of secondary metabolites; Sesquiterpenoid and triterpenoid biosynthesis

Protein in Streptomyces coelicolor: studied in [Zhao 2008, Zhao 2009, Moody 2012]
Natural substrates and products in Streptomyces coelicolor: (+)-epi-isozizaene + 4 reduced [2Fe-2S] ferredoxin + 4 H+ + 2 O2 -> albaflavenone + 4 oxidized [2Fe-2S] ferredoxin + 3 H2O [Moody 2012]; the bifunctional enzyme is able to also generate farnesene isomers from farnesyl diphosphate: (E)-beta-farnesene (61%), (3E,6E)-alpha-farnesene (26%), (3Z,6E)-alpha-farnesene (6.8%), nerolidol (4.9%), and farnesol(1.8%) [Moody 2012]
Substrates and products in Streptomyces coelicolor: (+)-epi-isozizaene + 2 reduced [2Fe-2S] ferredoxin + 2 H+ + O2 -> (5R,S)-albaflavenol + 2 oxidized [2Fe-2S] ferredoxin + H2O [Zhao 2008]; (5R,S)-albaflavenol + 2 reduced [2Fe-2S] ferredoxin + 2 H+ + O2 -> albaflavenone + 2 oxidized [2Fe-2S] ferredoxin + 2 H2O [Zhao 2008]; enzyme catalyses two sequential allylic oxidation reactions. The substrate epi-isozizaene is first oxidized to yield the epimeric intermediates (5R)-albaflavenol and (5S)-albaflavenol, which can be further oxidized to yield the sesquiterpenoid antibiotic albaflavenone. Proposed mechanism of biosynthesis of albaflavenone catalyzed by CYP170A1 [Zhao 2008]
Cofactors in Streptomyces coelicolor: cytochrome P-450 [Zhao 2008]; cytochrome-P450 [Zhao 2009]; NADPH [Moody 2012]
Metals and ions in Streptomyces coelicolor: Mg2+ (required) [Moody 2012]
Variants in Streptomyces coelicolor: a gene disruption mutant displays no synthesis of both albaflavenone and the albaflavenols, while epi-isozizaene is still produced [Zhao 2008]; D253A/D254A/D257A (DDXX(D/E) conserved in terpene synthases) [Zhao 2009]; D254A/D257A (DDXX(D/E) conserved in terpene synthases) [Zhao 2009]
Subunits in Streptomyces coelicolor: x * 55000, SDS-PAGE [Moody 2012]
Molecular weight in Streptomyces coelicolor: 55000 Da (x * 55000, SDS-PAGE) [Moody 2012]
pH optimum in Streptomyces coelicolor: 7-8.2 [Zhao 2009]
Cloning in Streptomyces coelicolor: coexpression with molecular chaperones GroES/GroEL [Zhao 2008]; expressed in Escherichia coli [Moody 2012]
Purification in Streptomyces coelicolor: Ni2+-affinity column chromatography [Moody 2012]
Names used in Streptomyces coelicolor: CYP170A1 [Zhao 2008, Zhao 2009, Moody 2012]; albaflavenone synthase [Zhao 2009]

Protein in Streptomyces coelicolor A3(2): studied in [Zhao 2008, Zhao 2009]
Substrates and products in Streptomyces coelicolor A3(2): (+)-epi-isozizaene + 2 reduced [2Fe-2S] ferredoxin + 2 H+ + O2 -> (5R,S)-albaflavenol + 2 oxidized [2Fe-2S] ferredoxin + H2O [Zhao 2008]; (5R,S)-albaflavenol + 2 reduced [2Fe-2S] ferredoxin + 2 H+ + O2 -> albaflavenone + 2 oxidized [2Fe-2S] ferredoxin + 2 H2O [Zhao 2008]; enzyme catalyses two sequential allylic oxidation reactions. The substrate epi-isozizaene is first oxidized to yield the epimeric intermediates (5R)-albaflavenol and (5S)-albaflavenol, which can be further oxidized to yield the sesquiterpenoid antibiotic albaflavenone. Proposed mechanism of biosynthesis of albaflavenone catalyzed by CYP170A1 [Zhao 2008]

Protein in Streptomyces coelicolor A3(2) M145: studied in [Moody 2012]
Natural substrates and products in Streptomyces coelicolor A3(2) M145: (+)-epi-isozizaene + 4 reduced [2Fe-2S] ferredoxin + 4 H+ + 2 O2 -> albaflavenone + 4 oxidized [2Fe-2S] ferredoxin + 3 H2O [Moody 2012]; the bifunctional enzyme is able to also generate farnesene isomers from farnesyl diphosphate: (E)-beta-farnesene (61%), (3E,6E)-alpha-farnesene (26%), (3Z,6E)-alpha-farnesene (6.8%), nerolidol (4.9%), and farnesol(1.8%) [Moody 2012]

References:
[Zhao 2008] Zhao, B.; Lin, X.; Lei, L.; Lamb, D.C.; Kelly, S.L.; Waterman, M.R.; Cane, D.E. Biosynthesis of the sesquiterpene antibiotic albaflavenone in Streptomyces coelicolor A3(2) (2008), J. Biol. Chem., 283, 8183-8189.
[Zhao 2009] Zhao, B.; Lei, L.; Vassylyev, D.G.; Lin, X.; Cane, D.E.; Kelly, S.L.; Yuan, H.; Lamb, D.C.; Waterman, M.R. Crystal structure of albaflavenone monooxygenase containing a moonlighting terpene synthase active site (2009), J. Biol. Chem., 284, 36711-36719.
[Moody 2012] Moody, S.C.; Zhao, B.; Lei, L.; Nelson, D.R.; Mullins, J.G.; Waterman, M.R.; Kelly, S.L.; Lamb, D.C. Investigating conservation of the albaflavenone biosynthetic pathway and CYP170 bifunctionality in Streptomycetes (2012), FEBS J., 279, 1640-1649.